Pathway figure: Repetitive Intermittent Hyperglycemia Drives the M1 Polarization and Inflammatory Responses in THP-1 Macrophages Through the Mechanism Involving the TLR4-IRF5 Pathway
Paper: Repetitive Intermittent Hyperglycemia Drives the M1 Polarization and Inflammatory Responses in THP-1 Macrophages Through the Mechanism Involving the TLR4-IRF5 Pathway. Fatema Al-Rashed, et al. Cells. 2020 Aug;9(8):1892. PMC7463685, F6

Caption: This illustration represents a proposed model of metabolic inflammation in support of the data presented, wherein RIH or glucose fluctuations in vitro upregulate the expression of TLR4-IRF5 together with markers of inflammation and the cardiovascular disease marker MMP-9 in macrophages. These data support the notion that controlling glucose fluctuations and/or IRF5 silencing could be beneficial to alleviate metabolic inflammation.
